1-aci-Nitro-omega-(methylthio)alkane + Glutathione <=> (E)-1-(Glutathione-S-yl)-omega-(methylthio)alkylhydroximate + H2O
KEGG reaction R11652

Equation
1-aci-Nitro-omega-(methylthio)alkane + Glutathione <=> (E)-1-(Glutathione-S-yl)-omega-(methylthio)alkylhydroximate + H2O

Compounds
- H2O (C00001, H2O)
- Glutathione (C00051, C10H17N3O6S)
- 1-aci-Nitro-omega-(methylthio)alkane (C21538, C4H9NO2S(CH2)n)
- (E)-1-(Glutathione-S-yl)-omega-(methylthio)alkylhydroximate (C21539, C14H24N4O7S2(CH2)n)

Substrate-product pairs
- 1-aci-Nitro-omega-(methylthio)alkane / (E)-1-(Glutathione-S-yl)-omega-(methylthio)alkylhydroximate (RC02367)

Enzymes
- (methylsulfanyl)alkanaldoxime N-monooxygenase (EC 1.14.14.43)

Comment
- the second step of two-step reaction (see R11650, R11651+R11652)

Cross-references
- RHEA: 52003
